Metabolic, renal and neural health are impacted by a ketogenic diet
Altered Nutrient Status Reprograms Host Inflammation and Metabolic Health via Gut Microbiota. Rachel M. Golonka, et al. J Nutr Biochem. ;80:108360-108360. PMC7242157, F1

(A) Lack of carbohydrates can perturb the gut microbiota, shifting the composition to ‘beneficial’ bacteria. Through the gut-brain axis, a ketogenic diet (KD) improves neuronal function, including increasing GABA signaling, cerebral blood flow and clearance of amyloid-β. In the gut-liver axis, KD promotes PPARα activation of FGF21, where this hepatokine induces benefits to the liver, the kidney and adipose tissue. (B) One of the hepatic benefits is ketogenesis and the production of βOHB, which can inhibit NLRP3-mediated IL-1β secretion and reduce overall inflammation. However, a high salt diet can impede ketogenesis through the promotion of insulin-mediated ketone body clearance and mTOR activation, resulting in diminished βOHB and increased vascular damage, which can increase the overall risk for hypertension. In addition to this pathway, high salt intake can modulate the gut microbiota to promote Th17 responses, which is also associated with increased hypertension risk. Key words: γ-Aminobutyric acid (GABA), peroxisome proliferator activated receptor α (PPARα), cAMP responsive element-binding protein 3-like 3 (CREB3L3), fibroblast growth factor 21 (FGF21), angiotensin converting enzyme 2 (ACE2), PPARγ coactivator 1α (PGC-1α), β-hydroxybutryate (βOHB), mammalian target of rapamycin (mTOR), Nod-like receptor family pyrin domain containing 3 (NLRP3), interleukin-1β (IL-1β).

Text mining of the figure suggests these Homo sapiens genes: NLRP3, MTOR, CREB3L3, PPARA, FGF21, ACE2
